MNXR205674: reaction in the MetaNetX namespace

Reaction: UDP (MNXM1102128) + (GlcNAc)7 (Man)3 (Asn)1 (MNXM1563765) = UDP-N-acetyl-alpha-D-glucosamine (MNXM1104529) + (GlcNAc)6 (Man)3 (Asn)1 (MNXM1563764)
Not balanced or not checked.
Compounds:
- UDP (MNXM1102128; chebi:58223), C9H11N2O12P2, charge -3, SMILES O=C1C=CN([C@@H]2O[C@H](COP(=O)([O-])OP(=O)([O-])[O-])[C@@H](O)[C@H]2O)C(=O)N1
- (GlcNAc)7 (Man)3 (Asn)1 (MNXM1563765; vmhM:M01870), C25H39N5O29P5*3, charge 0, SMILES [*][C@@H]1O[C@H](COP(=O)(O)O[C@H]2[C@@H](O)[C@H]([*])O[C@@H]2COP(=O)(O)O[C@H]2[C@@H](O)[C@H]([*])O[C@@H]2COP(=O)(O)OP(=O)(O)OP(=O)(O)OC[C@H]2O[C@@H](N3C=NC4=C3N=C(N)NC4=O)[C@H](O)[C@@H]2O)[C@@H](O)[C@H]1O
- UDP-N-acetyl-alpha-D-glucosamine (MNXM1104529; chebi:57705), C17H25N3O17P2, charge -2, SMILES CC(=O)N[C@H]1[C@@H](OP(=O)([O-])OP(=O)([O-])OC[C@H]2O[C@@H](N3C=CC(=O)NC3=O)[C@H](O)[C@@H]2O)O[C@H](CO)[C@@H](O)[C@@H]1O
- (GlcNAc)6 (Man)3 (Asn)1 (MNXM1563764; vmhM:M01869), C25H39N5O29P5*3, charge 0, SMILES [*][C@@H]1O[C@H](COP(=O)(O)O[C@H]2[C@@H](O)[C@H]([*])O[C@@H]2COP(=O)(O)O[C@H]2[C@@H](O)[C@H]([*])O[C@@H]2COP(=O)(O)OP(=O)(O)OP(=O)(O)OC[C@H]2O[C@@H](N3C=NC4=C3N=C(N)NC4=O)[C@H](O)[C@@H]2O)[C@@H](O)[C@H]1O

The same reaction in each source database:
- VMH HMR_7329: UDP-N-acetyl-alpha-D-glucosamine(2-) + (GlcNAc)6 (Man)3 (Asn)1 => h + UDP + (GlcNAc)7 (Man)3 (Asn)1
